Organism: Shewanella sp. (strain MR-4)

Sub-pathway: 7,8-dihydroneopterin triphosphate from GTP
Step 1 of 1: GTP cyclohydrolase 1, gene folE (Shewmr4_3602), UniProt Q0HE51, EC 3.5.4.16
  GTP + H2O = 7,8-dihydroneopterin 3'-triphosphate + formate + H(+) [RHEA:17473]
  Evidence for the pathway: by sequence model

Pathway: 7,8-dihydroneopterin triphosphate biosynthesis (cofactor biosynthesis) in Shewanella sp. (strain MR-4).
